MNXR159710: MNXR63860

Reaction: NADH + Molybdopterin guanine dinucleotide + H2O = GMP + molybdopterin + NAD(+)
Not balanced or not checked.

The same reaction in each source database:
- BiGG MOBA (MNXR63860): H2O H2O + Molybdopterin guanine dinucleotide + Nicotinamide adenine dinucleotide - reduced = GMP C10H12N5O8P + H+ + Molybdopterin + Nicotinamide adenine dinucleotide
